Organism: Homo sapiens

Regulation collected from pathway and interaction resources:
CREB1 (Cyclic AMP-responsive element-binding protein 1) activates [this gene product] [SPIKE; PMID 20864035]

Intercellular roles and location: intracellular

Target: STOX2
Identifier: Q9P2F5
Protein name: Storkhead-box protein 2